CTD kinase subunit alpha
KEGG ortholog K00916
Symbol: CTK1
EC: 2.7.11.22, 2.7.11.23

Functional classification:
- KEGG Orthology (KO) > Brite Hierarchies > Protein families: metabolism > Protein kinases
- KEGG Orthology (KO) > Brite Hierarchies > Protein families: genetic information processing > Transcription machinery
- Enzymes > 2. Transferases > 2.7  Transferring phosphorus-containing groups > 2.7.11  Protein-serine/threonine kinases > 2.7.11.22  cyclin-dependent kinase
- Enzymes > 2. Transferases > 2.7  Transferring phosphorus-containing groups > 2.7.11  Protein-serine/threonine kinases > 2.7.11.23  [RNA-polymerase]-subunit kinase
- Protein kinases > Serine/threonine kinases: CMGC group > CDK family
- Transcription machinery > Eukaryotic type > RNA polymerase II system > Other transcription-related factors > CTDK-I complex
- Transcription machinery > Eukaryotic type > RNA polymerase I system > Other transcription-related factors > CTDK-I complex

Genes in model organisms:
- Saccharomyces cerevisiae (budding yeast): CTK1
- Schizosaccharomyces pombe (fission yeast): lsk1

Cross-references:
- COG: COG0515
- GO: 0004693 0008353

References:
- Rother S and Strasser K. The RNA polymerase II CTD kinase Ctk1 functions in translation elongation. Genes Dev 21:1409-21 (2007) PMID:17545469
- Bouchoux C et al. CTD kinase I is involved in RNA polymerase I transcription. Nucleic Acids Res 32:5851-60 (2004) PMID:15520468
- Wood A and Shilatifard A. Bur1/Bur2 and the Ctk complex in yeast: the split personality of mammalian P-TEFb. Cell Cycle 5:1066-8 (2006) PMID:16721054
